# D-glucosamine:oxygen 1-oxidoreductase
KEGG reaction R01962

[Equation]
D-Glucosamine + Oxygen + H2O <=> 2-Amino-2-deoxy-D-gluconate + Hydrogen peroxide

[Compounds]
H2O (C00001, H2O)
Oxygen (C00007, O2)
Hydrogen peroxide (C00027, H2O2)
D-Glucosamine (C00329, C6H13NO5)
2-Amino-2-deoxy-D-gluconate (C03752, C6H13NO6)

[Substrate-product pairs]
D-Glucosamine / 2-Amino-2-deoxy-D-gluconate (RC00194)
Oxygen / Hydrogen peroxide (RC02755)

[Enzymes]
(EC 1.1.3.-)
